catecholamine biosynthesis
Source: HumanCyc, through Pathway Commons. Organism: Homo sapiens.
Genes (4): DBH, DDC, PNMT, TH
Small molecules (20): (6R)-5,6,7,8-tetrahydrobiopterin; (R)-adrenaline(1+); (R)-noradrenaline(1+); L-ascorbate; L-cysteine zwitterion; L-dopa zwitterion; L-tyrosine zwitterion; S-adenosyl-L-homocysteine zwitterion; S-adenosyl-L-methionine zwitterion; alpha-methyl-L-tyrosine; catecholamine; cobalt(2+); copper(2+); dopaminium(1+); glutathionate(1-); iron(2+); magnesium(2+); monodehydro-L-ascorbic acid; nickel(2+); zinc(2+)
The pairs below are inferred automatically from reactions and complexes. Any citations are for those, not for the pair itself.

Relations between its molecules:
- Each of magnesium(2+), iron(2+), copper(2+) affects PNMT [PMID 5412063, 11900856, 13863458].
- Each of zinc(2+), cobalt(2+), nickel(2+) affects TH [PMID 1676967, 6127111, 12210722].
- catecholamine affects TH [PMID 6127111, 12210722].
- Each of L-cysteine zwitterion, glutathionate(1-) affects DBH [PMID 567644, 14416204].
- alpha-methyl-L-tyrosine affects TH [PMID 4158803, 6127111, 12210722].
- DBH catalyses a step that precedes the step catalysed by PNMT [PMID 567644, 11900856, 13863458, 14416204].
- DDC catalyses a step that precedes the step catalysed by DBH [PMID 567644, 4091266, 14416204].
- TH catalyses a step that precedes the step catalysed by DDC [PMID 1540578, 2575455, 2590185, 4091266, 6127111, 8101641 and 2 more].
- (6R)-5,6,7,8-tetrahydrobiopterin is consumed under control of TH [PMID 6127111, 12210722].
- Each of L-ascorbate, dopaminium(1+) is consumed under control of DBH [PMID 567644, 1857555, 3443096, 7961964, 14416204].
- L-dopa zwitterion is consumed under control of DDC [PMID 1540578, 2590185, 4091266, 10691773].
- L-tyrosine zwitterion is consumed under control of TH [PMID 2575455, 6127111, 8101641, 10691773, 12210722].
- Each of S-adenosyl-L-methionine zwitterion, (R)-noradrenaline(1+) is consumed under control of PNMT [PMID 3372503, 11900856, 13863458].
- (6R)-5,6,7,8-tetrahydrobiopterin is used to produce L-dopa zwitterion.
- Each of L-ascorbate, dopaminium(1+) is used to produce monodehydro-L-ascorbic acid; (R)-noradrenaline(1+) [PMID 1857555, 3443096, 7961964].
- L-dopa zwitterion is used to produce dopaminium(1+) [PMID 1540578, 2590185, 10691773].
- L-tyrosine zwitterion is used to produce L-dopa zwitterion [PMID 2575455, 8101641, 10691773].
- S-adenosyl-L-methionine zwitterion is used to produce S-adenosyl-L-homocysteine zwitterion [PMID 14705, 657528, 1508200, 1556110, 2585022, 2758725 and 350 more]; (R)-adrenaline(1+) [PMID 3372503].
- (R)-noradrenaline(1+) is used to produce (R)-adrenaline(1+), S-adenosyl-L-homocysteine zwitterion [PMID 3372503].
- DBH controls production of monodehydro-L-ascorbic acid [PMID 567644, 14416204]; (R)-noradrenaline(1+) [PMID 567644, 1857555, 3443096, 7961964, 14416204].
- DDC controls production of dopaminium(1+) [PMID 1540578, 2590185, 4091266, 10691773].
- PNMT controls production of (R)-adrenaline(1+), S-adenosyl-L-homocysteine zwitterion [PMID 3372503, 11900856, 13863458].
- TH controls production of L-dopa zwitterion [PMID 2575455, 6127111, 8101641, 10691773, 12210722].
- (6R)-5,6,7,8-tetrahydrobiopterin reacts with L-tyrosine zwitterion.
- L-ascorbate reacts with dopaminium(1+) [PMID 1857555, 3443096, 7961964].
- S-adenosyl-L-methionine zwitterion reacts with (R)-noradrenaline(1+) [PMID 3372503].